Text mining of the figure suggests these Homo sapiens genes: PIEZO1, BAX, BCL2

Caption: Piezo1/ITGB1 activation and Ca2+/YAP pathway participate in ECM stiffness‐induced proliferation and development in BLCA
Paper: Piezo1/ITGB1 Synergizes With Ca2+/YAP Signaling to Propel Bladder Carcinoma Progression via a Stiffness‐Dependent Positive Feedback Loop. Minghai Ma, et al. Cancer Med. 2025 Jul;14(14). PMC12264578, F8
Pathway figure: Piezo1/ITGB1 Synergizes With Ca2+/YAP Signaling to Propel Bladder Carcinoma Progression via a Stiffness‐Dependent Positive Feedback Loop
